Organism: Vibrio harveyi ATCC BAA-1116
Source: RegPrecise 3
Regulator type: RNA regulatory element
Size: 1 genes in 1 operons
Method: comparative genomics reconstruction; positions are relative to the first gene's start codon

Regulated operons:
- btuB. Element: ATAGTATTTGCCCCA... at -260 (score 99.9). Genes: btuB (VIBHAR_00261): Outer membrane vitamin B12 receptor BtuB.

Regulon: Cobalamin regulon
Biological process: Cobalamin biosynthesis
Effector: Adenosylcobalamin
Regulator family: RF00174
Regulog: Cobalamin - Vibrionales
